Regulator: SETBP1 (SET binding protein 1)
Species: Homo sapiens
Database: CollecTRI2
Regulator class: DNA-binding transcription factor
Content: signed links from curated resources and from text mining of abstracts (ExTRI2); counts in brackets are statements of an increase or a decrease

Activated targets (23):
- TNF (tumor necrosis factor): ExTRI2 (5 up, 0 down); PMID 8597873, 8258334, 18364436, 23446058, 8814249
- IL2RB (interleukin 2 receptor subunit beta): ExTRI2; PMID 1330329
- CD244 (CD244 molecule): ExTRI2; PMID 37583293
- TRAF6 (TNF receptor associated factor 6): ExTRI2; PMID 21283748
- HOXA10 (homeobox A10): ExTRI2, SIGNOR (5 up, 0 down); PMID 22566606, 35036869, 29228732
- IL2 (interleukin 2): ExTRI2 (2 up, 1 down); PMID 8943721, 7583927, 14501506
- ICAM1 (intercellular adhesion molecule 1): ExTRI2 (2 up, 0 down); PMID 10457116, 9826442
- VCAM1 (vascular cell adhesion molecule 1): ExTRI2; PMID 9826442
- EPHA8 (EPH receptor A8): ExTRI2; PMID 8258334
- IL13 (interleukin 13): ExTRI2; PMID 35773619
- MYD88 (MYD88 innate immune signal transduction adaptor): ExTRI2 (3 up, 0 down); PMID 21283748
- HOXA9 (homeobox A9): ExTRI2, SIGNOR (5 up, 0 down); PMID 22566606, 35036869, 29228732
- IL6 (interleukin 6): ExTRI2; PMID 7583927
- IL5 (interleukin 5): ExTRI2 (2 up, 0 down); PMID 12569974
- CASP3 (caspase 3): ExTRI2; PMID 31935394
- RUNX1 (RUNX family transcription factor 1): ExTRI2 (2 up, 1 down); PMID 26205084, 28447248
- MYB (MYB proto-oncogene, transcription factor): ExTRI2 (2 up, 1 down); PMID 35036869, 27863435, 28447248
- KDM1A (lysine demethylase 1A): ExTRI2; PMID 35951346
- SELE (selectin E): ExTRI2; PMID 9826442
- PDCD1 (programmed cell death 1): ExTRI2; PMID 28985621
- IL1B (interleukin 1 beta): ExTRI2 (6 up, 0 down); PMID 8258334, 8340234
- IRAK4 (interleukin 1 receptor associated kinase 4): ExTRI2; PMID 21283748
- NRAS (NRAS proto-oncogene, GTPase): ExTRI2; PMID 34002029

Repressed targets (8):
- AKT1 (AKT serine/threonine kinase 1): ExTRI2; PMID 25306901
- CTNNB1 (catenin beta 1): ExTRI2; PMID 36805818
- IFNG (interferon gamma): ExTRI2 (1 up, 1 down); PMID 12569974, 14501506
- PTGER2 (prostaglandin E receptor 2): TRRUST; PMID 18419541
- PTGS2 (prostaglandin-endoperoxide synthase 2): TRRUST; PMID 18419541
- PTPA (protein phosphatase 2 phosphatase activator): ExTRI2, TRRUST (0 up, 2 down); PMID 21233840, 29703716
- TP53 (tumor protein p53): ExTRI2; PMID 34193871
- VEGFA (vascular endothelial growth factor A): ExTRI2; PMID 31935394

Targets with no sign in the literature, given a positive sign by the database's default rules (5):
- CD44 (CD44 molecule (IN blood group)): ExTRI2; PMID 8633213
- CD48 (CD48 molecule): ExTRI2; PMID 26836239
- CDKN2A (cyclin dependent kinase inhibitor 2A): HTRI; PMID 19340300
- GAPDH (glyceraldehyde-3-phosphate dehydrogenase): ExTRI2; PMID 16474839
- MECOM (MDS1 and EVI1 complex locus): ExTRI2; PMID 29875417
